Curated chemical-gene interactions, Comparative Toxicogenomics Database (part 2 of 2)
Organism: Homo sapiens

- [the compound co-treated with Palmitic Acid] results in increased expression of PDGFA mRNA (PMID 31454063)
- Simvastatin inhibits the reaction [the compound results in decreased expression of PRKAA1 mRNA] (PMID 33596472)
- dexloxiglumide inhibits the reaction [the compound results in increased expression of PYY protein] (PMID 17138722)
- [etomoxir co-treated with the compound] results in increased expression of SQSTM1 mRNA (PMID 38631510)
- [triclocarban co-treated with the compound] results in increased expression of SQSTM1 mRNA (PMID 38631510)
- Simvastatin inhibits the reaction [the compound results in increased expression of SREBF1 mRNA] (PMID 33596472)

Effects on cell and tissue processes:
- JD5037 inhibits the reaction [[[the compound co-treated with Palmitic Acid] affects ATP metabolic process] which results in decreased abundance of Adenosine Triphosphate], in Kidney Tubules, Proximal, Cell Line, Transformed (PMID 31454063)
- MRI-1867 inhibits the reaction [[[the compound co-treated with Palmitic Acid] affects ATP metabolic process] which results in decreased abundance of Adenosine Triphosphate], in Kidney Tubules, Proximal, Cell Line, Transformed (PMID 31454063)
- [the compound co-treated with Palmitic Acid] affects ATP metabolic process, in Kidney Tubules, Proximal, Cell Line, Transformed (PMID 31454063)
- [[the compound co-treated with Palmitic Acid] affects ATP metabolic process] which results in decreased abundance of Adenosine Triphosphate, in Kidney Tubules, Proximal, Cell Line, Transformed (PMID 31454063)
- [the compound co-treated with Palmitic Acid co-treated with Glucose co-treated with INS protein co-treated with TNF protein co-treated with IL1B protein co-treated with TNF protein] affects ATP metabolic process, in Foreskin, Stem Cells, Hepatocytes, Cells, Cultured (PMID 32613381)
- [[the compound co-treated with Palmitic Acid co-treated with Glucose co-treated with INS protein co-treated with TNF protein co-treated with IL1B protein co-treated with TNF protein] affects ATP metabolic process] which results in increased abundance of Adenosine Triphosphate, in Foreskin, Stem Cells, Hepatocytes, Cells, Cultured (PMID 32613381)
- [the compound co-treated with Palmitic Acid co-treated with Glucose co-treated with INS protein co-treated with TNF protein co-treated with IL1B protein co-treated with TNF protein] results in increased cysteine-type endopeptidase activity, in Hep G2 Cells (PMID 32613381)
- [the compound co-treated with Palmitic Acid co-treated with Glucose co-treated with INS protein co-treated with TNF protein co-treated with IL1B protein co-treated with TNF protein] results in increased cysteine-type endopeptidase activity, in Hepatocytes, Cell Line (PMID 32613381)
- [the compound co-treated with Palmitic Acid co-treated with Glucose co-treated with INS protein co-treated with TNF protein co-treated with IL1B protein co-treated with TNF protein] results in increased cysteine-type endopeptidase activity, in Hepatocytes, Cells, Cultured (PMID 32613381)
- decabromobiphenyl ether promotes the reaction [[[the compound co-treated with Palmitic Acid] affects lipid catabolic process] which results in increased abundance of Malondialdehyde], in Hep G2 Cells (PMID 34757160)
- [the compound co-treated with Palmitic Acid] affects lipid catabolic process, in Hep G2 Cells (PMID 34757160)
- [[the compound co-treated with Palmitic Acid] affects lipid catabolic process] which results in increased abundance of Malondialdehyde, in Hep G2 Cells (PMID 34757160)
- [decabromobiphenyl ether co-treated with the compound co-treated with Palmitic Acid] results in increased lipid droplet formation, in Hep G2 Cells (PMID 34757160)
- [etomoxir co-treated with the compound] results in increased lipid droplet formation, in Liver, Hepatocytes, Cell Line (PMID 38631510)
- [the compound co-treated with Palmitic Acid] results in increased lipid droplet formation, in Hep G2 Cells (PMID 34757160)
- the compound results in increased lipid droplet formation, in Hep G2 Cells (PMID 33596472)
- [triclocarban co-treated with the compound] results in increased lipid droplet formation, in Liver, Hepatocytes, Cell Line (PMID 38631510)
- [[triclocarban co-treated with the compound] results in increased negative regulation of fatty acid oxidation] which results in increased lipid droplet formation, in Liver, Hepatocytes, Cell Line, Mitochondria (PMID 38631510)
- [[[triclocarban co-treated with the compound] results in increased negative regulation of fatty acid oxidation] which results in increased lipid droplet formation] which results in increased positive regulation of cellular response to oxidative stress, in Liver, Hepatocytes, Cell Line, Mitochondria (PMID 38631510)
- 2-(2,6-dimethyl-4-(3-(4-(methylthio)phenyl)-3-oxo-1-propenyl)phenoxyl)-2-methylpropanoic acid inhibits the reaction [[[the compound co-treated with Palmitic Acid co-treated with Glucose co-treated with INS protein co-treated with TNF protein co-treated with IL1B protein co-treated with TNF protein] affects lipid metabolic process] which results in increased abundance of Lipids], in Hepatocytes, Cells, Cultured, Intracellular Space (PMID 32613381)
- 2-(2,6-dimethyl-4-(3-(4-(methylthio)phenyl)-3-oxo-1-propenyl)phenoxyl)-2-methylpropanoic acid inhibits the reaction [[[the compound co-treated with Palmitic Acid co-treated with Glucose co-treated with INS protein co-treated with TNF protein co-treated with IL1B protein co-treated with TNF protein] affects lipid metabolic process] which results in increased abundance of Lipids], in Foreskin, Stem Cells, Hepatocytes, Cells, Cultured, Intracellular Space (PMID 32613381)
- Fenofibrate promotes the reaction [[[the compound co-treated with Palmitic Acid co-treated with Glucose co-treated with INS protein co-treated with TNF protein co-treated with IL1B protein co-treated with TNF protein] affects lipid metabolic process] which results in increased abundance of Lipids], in Foreskin, Stem Cells, Hepatocytes, Cells, Cultured, Intracellular Space (PMID 32613381)
- [the compound co-treated with Palmitic Acid co-treated with Glucose co-treated with INS protein co-treated with TNF protein co-treated with IL1B protein co-treated with TNF protein] affects lipid metabolic process, in Hep G2 Cells, Intracellular Space (PMID 32613381)
- [the compound co-treated with Palmitic Acid co-treated with Glucose co-treated with INS protein co-treated with TNF protein co-treated with IL1B protein co-treated with TNF protein] affects lipid metabolic process, in Hepatocytes, Cell Line, Intracellular Space (PMID 32613381)
- [the compound co-treated with Palmitic Acid co-treated with Glucose co-treated with INS protein co-treated with TNF protein co-treated with IL1B protein co-treated with TNF protein] affects lipid metabolic process, in Foreskin, Stem Cells, Hepatocytes, Cells, Cultured, Intracellular Space (PMID 32613381)
- [the compound co-treated with Palmitic Acid co-treated with Glucose co-treated with INS protein co-treated with TNF protein co-treated with IL1B protein co-treated with TNF protein] affects lipid metabolic process, in Hepatocytes, Cells, Cultured, Intracellular Space (PMID 32613381)
- [[the compound co-treated with Palmitic Acid co-treated with Glucose co-treated with INS protein co-treated with TNF protein co-treated with IL1B protein co-treated with TNF protein] affects lipid metabolic process] which results in increased abundance of Lipids, in Hep G2 Cells, Intracellular Space (PMID 32613381)
- [[the compound co-treated with Palmitic Acid co-treated with Glucose co-treated with INS protein co-treated with TNF protein co-treated with IL1B protein co-treated with TNF protein] affects lipid metabolic process] which results in increased abundance of Lipids, in Hepatocytes, Cell Line, Intracellular Space (PMID 32613381)
- [[the compound co-treated with Palmitic Acid co-treated with Glucose co-treated with INS protein co-treated with TNF protein co-treated with IL1B protein co-treated with TNF protein] affects lipid metabolic process] which results in increased abundance of Lipids, in Foreskin, Stem Cells, Hepatocytes, Cells, Cultured, Intracellular Space (PMID 32613381)
- [[the compound co-treated with Palmitic Acid co-treated with Glucose co-treated with INS protein co-treated with TNF protein co-treated with IL1B protein co-treated with TNF protein] affects lipid metabolic process] which results in increased abundance of Lipids, in Hepatocytes, Cells, Cultured, Intracellular Space (PMID 32613381)
- Pioglitazone inhibits the reaction [[[the compound co-treated with Palmitic Acid co-treated with Glucose co-treated with INS protein co-treated with TNF protein co-treated with IL1B protein co-treated with TNF protein] affects lipid metabolic process] which results in increased abundance of Lipids], in Hep G2 Cells, Intracellular Space (PMID 32613381)
- Pioglitazone inhibits the reaction [[[the compound co-treated with Palmitic Acid co-treated with Glucose co-treated with INS protein co-treated with TNF protein co-treated with IL1B protein co-treated with TNF protein] affects lipid metabolic process] which results in increased abundance of Lipids], in Hepatocytes, Cells, Cultured, Intracellular Space (PMID 32613381)
- Pioglitazone inhibits the reaction [[[the compound co-treated with Palmitic Acid co-treated with Glucose co-treated with INS protein co-treated with TNF protein co-treated with IL1B protein co-treated with TNF protein] affects lipid metabolic process] which results in increased abundance of Lipids], in Foreskin, Stem Cells, Hepatocytes, Cells, Cultured, Intracellular Space (PMID 32613381)
- (R)-2-(3-((benzoxazol-2-yl-d4 (3-(4-methoxyphenoxy-d7)propyl)amino)methyl)phenoxy) butanoic acid inhibits the reaction [[[the compound co-treated with Palmitic Acid co-treated with Glucose co-treated with INS protein co-treated with TNF protein co-treated with IL1B protein co-treated with TNF protein] affects lipid metabolic process] which results in increased abundance of Lipids], in Hep G2 Cells, Intracellular Space (PMID 32613381)
- (R)-2-(3-((benzoxazol-2-yl-d4 (3-(4-methoxyphenoxy-d7)propyl)amino)methyl)phenoxy) butanoic acid inhibits the reaction [[[the compound co-treated with Palmitic Acid co-treated with Glucose co-treated with INS protein co-treated with TNF protein co-treated with IL1B protein co-treated with TNF protein] affects lipid metabolic process] which results in increased abundance of Lipids], in Hepatocytes, Cells, Cultured, Intracellular Space (PMID 32613381)
- Rosiglitazone inhibits the reaction [[[the compound co-treated with Palmitic Acid co-treated with Glucose co-treated with INS protein co-treated with TNF protein co-treated with IL1B protein co-treated with TNF protein] affects lipid metabolic process] which results in increased abundance of Lipids], in Hepatocytes, Cells, Cultured, Intracellular Space (PMID 32613381)
- Rosiglitazone inhibits the reaction [[[the compound co-treated with Palmitic Acid co-treated with Glucose co-treated with INS protein co-treated with TNF protein co-treated with IL1B protein co-treated with TNF protein] affects lipid metabolic process] which results in increased abundance of Lipids], in Foreskin, Stem Cells, Hepatocytes, Cells, Cultured, Intracellular Space (PMID 32613381)
- saroglitazar inhibits the reaction [[[the compound co-treated with Palmitic Acid co-treated with Glucose co-treated with INS protein co-treated with TNF protein co-treated with IL1B protein co-treated with TNF protein] affects lipid metabolic process] which results in increased abundance of Lipids], in Hep G2 Cells, Intracellular Space (PMID 32613381)
- saroglitazar inhibits the reaction [[[the compound co-treated with Palmitic Acid co-treated with Glucose co-treated with INS protein co-treated with TNF protein co-treated with IL1B protein co-treated with TNF protein] affects lipid metabolic process] which results in increased abundance of Lipids], in Hepatocytes, Cells, Cultured, Intracellular Space (PMID 32613381)
- saroglitazar inhibits the reaction [[[the compound co-treated with Palmitic Acid co-treated with Glucose co-treated with INS protein co-treated with TNF protein co-treated with IL1B protein co-treated with TNF protein] affects lipid metabolic process] which results in increased abundance of Lipids], in Foreskin, Stem Cells, Hepatocytes, Cells, Cultured, Intracellular Space (PMID 32613381)
- CNR1 protein affects the reaction [[the compound co-treated with Palmitic Acid] results in increased lipid oxidation], in Kidney Tubules, Proximal, Cell Line, Transformed (PMID 31454063)
- MRI-1867 inhibits the reaction [[the compound co-treated with Palmitic Acid] results in increased lipid oxidation], in Kidney Tubules, Proximal, Cell Line, Transformed (PMID 31454063)
- [the compound co-treated with Palmitic Acid] results in increased lipid oxidation, in Kidney Tubules, Proximal, Cell Line, Transformed (PMID 31454063)
- [decabromobiphenyl ether co-treated with the compound co-treated with Palmitic Acid] results in increased mitochondrial depolarization, in Hep G2 Cells, Mitochondria (PMID 34757160)
- [the compound co-treated with Palmitic Acid] results in increased mitochondrial depolarization, in Hep G2 Cells, Mitochondria (PMID 34757160)
- JD5037 inhibits the reaction [[the compound co-treated with Palmitic Acid] results in decreased mitochondrial DNA replication], in Kidney Tubules, Proximal, Cell Line, Transformed, Mitochondria (PMID 31454063)
- MRI-1867 inhibits the reaction [[the compound co-treated with Palmitic Acid] results in decreased mitochondrial DNA replication], in Kidney Tubules, Proximal, Cell Line, Transformed, Mitochondria (PMID 31454063)
- [the compound co-treated with Palmitic Acid] results in decreased mitochondrial DNA replication, in Kidney Tubules, Proximal, Cell Line, Transformed, Mitochondria (PMID 31454063)
- [decabromobiphenyl ether co-treated with the compound co-treated with Palmitic Acid] results in decreased mitochondrion organization, in Hep G2 Cells, Mitochondria (PMID 34757160)
- [the compound co-treated with Palmitic Acid] results in decreased mitochondrion organization, in Hep G2 Cells, Mitochondria (PMID 34757160)
- [triclocarban co-treated with the compound] results in increased negative regulation of fatty acid oxidation, in Liver, Hepatocytes, Cell Line, Mitochondria (PMID 38631510)
- CNR1 protein affects the reaction [[[the compound co-treated with Palmitic Acid] affects reactive oxygen species metabolic process] which results in increased abundance of Reactive Oxygen Species], in Kidney Tubules, Proximal, Cell Line, Transformed (PMID 31454063)
- decabromobiphenyl ether promotes the reaction [[[the compound co-treated with Palmitic Acid] affects reactive oxygen species metabolic process] which results in increased abundance of Reactive Oxygen Species], in Hep G2 Cells (PMID 34757160)
- MRI-1867 inhibits the reaction [[[the compound co-treated with Palmitic Acid] affects reactive oxygen species metabolic process] which results in increased abundance of Reactive Oxygen Species], in Kidney Tubules, Proximal, Cell Line, Transformed (PMID 31454063)
- N-(3-(aminomethyl)benzyl)acetamidine inhibits the reaction [[[the compound co-treated with Palmitic Acid] affects reactive oxygen species metabolic process] which results in increased abundance of Reactive Oxygen Species], in Kidney Tubules, Proximal, Cell Line, Transformed (PMID 31454063)
- [the compound co-treated with Palmitic Acid] affects reactive oxygen species metabolic process, in Kidney Tubules, Proximal, Cell Line, Transformed (PMID 31454063)
- [the compound co-treated with Palmitic Acid] affects reactive oxygen species metabolic process, in Hep G2 Cells (PMID 34757160)
- [[the compound co-treated with Palmitic Acid] affects reactive oxygen species metabolic process] which results in increased abundance of Reactive Oxygen Species, in Kidney Tubules, Proximal, Cell Line, Transformed (PMID 31454063)
- [[the compound co-treated with Palmitic Acid] affects reactive oxygen species metabolic process] which results in increased abundance of Reactive Oxygen Species, in Hep G2 Cells (PMID 34757160)
- [the compound co-treated with Palmitic Acid] promotes the reaction [[decabromobiphenyl ether affects reactive oxygen species metabolic process] which results in increased abundance of Reactive Oxygen Species], in Hep G2 Cells (PMID 34757160)
- 2,3,5,4'-tetrahydroxystilbene 2-O-glucopyranoside inhibits the reaction [[the compound affects triglyceride metabolic process] which results in increased abundance of Triglycerides], in Hep G2 Cells (PMID 33596472)
- armepavine inhibits the reaction [[the compound affects triglyceride metabolic process] which results in increased abundance of Triglycerides], in Hep G2 Cells (PMID 33596472)
- astragalin inhibits the reaction [[the compound affects triglyceride metabolic process] which results in increased abundance of Triglycerides], in Hep G2 Cells (PMID 33596472)
- cassiaside C inhibits the reaction [[the compound affects triglyceride metabolic process] which results in increased abundance of Triglycerides], in Hep G2 Cells (PMID 33596472)
- coclaurine inhibits the reaction [[the compound affects triglyceride metabolic process] which results in increased abundance of Triglycerides], in Hep G2 Cells (PMID 33596472)
- decabromobiphenyl ether promotes the reaction [[[the compound co-treated with Palmitic Acid] affects triglyceride metabolic process] which results in increased abundance of Triglycerides], in Hep G2 Cells (PMID 34757160)
- higenamine inhibits the reaction [[the compound affects triglyceride metabolic process] which results in increased abundance of Triglycerides], in Hep G2 Cells (PMID 33596472)
- hyperoside inhibits the reaction [[the compound affects triglyceride metabolic process] which results in increased abundance of Triglycerides], in Hep G2 Cells (PMID 33596472)
- isoquercitrin inhibits the reaction [[the compound affects triglyceride metabolic process] which results in increased abundance of Triglycerides], in Hep G2 Cells (PMID 33596472)
- Jiangzhining extract inhibits the reaction [[the compound affects triglyceride metabolic process] which results in increased abundance of Triglycerides], in Hep G2 Cells (PMID 33596472)
- nornuciferine analog inhibits the reaction [[the compound affects triglyceride metabolic process] which results in increased abundance of Triglycerides], in Hep G2 Cells (PMID 33596472)
- nornuciferine inhibits the reaction [[the compound affects triglyceride metabolic process] which results in increased abundance of Triglycerides], in Hep G2 Cells (PMID 33596472)
- nuciferine inhibits the reaction [[the compound affects triglyceride metabolic process] which results in increased abundance of Triglycerides], in Hep G2 Cells (PMID 33596472)
- the compound affects triglyceride metabolic process, in Hep G2 Cells (PMID 33596472)
- [the compound affects triglyceride metabolic process] which results in increased abundance of Triglycerides, in Hep G2 Cells (PMID 33596472)
- [the compound co-treated with Palmitic Acid] affects triglyceride metabolic process, in Hep G2 Cells (PMID 34757160)
- [[the compound co-treated with Palmitic Acid] affects triglyceride metabolic process] which results in increased abundance of Triglycerides, in Hep G2 Cells (PMID 34757160)
- quercetin 3-O-glucuronide inhibits the reaction [[the compound affects triglyceride metabolic process] which results in increased abundance of Triglycerides], in Hep G2 Cells (PMID 33596472)
- rubrofusarin gentiobioside inhibits the reaction [[the compound affects triglyceride metabolic process] which results in increased abundance of Triglycerides], in Hep G2 Cells (PMID 33596472)
- Rutin inhibits the reaction [[the compound affects triglyceride metabolic process] which results in increased abundance of Triglycerides], in Hep G2 Cells (PMID 33596472)
- Simvastatin inhibits the reaction [[the compound affects triglyceride metabolic process] which results in increased abundance of Triglycerides], in Hep G2 Cells (PMID 33596472)

Compound: osteum (MeSH C013173)
